Complex: GCN5-TRRAP histone acetyltransferase complex
Species: Homo sapiens
Database: CORUM
Description: hGCN5/TRRAP HAT complex subclass is required for the multiple functions of BRCA1 (PMID:16260778).
Synonyms: GCN5-TRRAP-HAT complex
Functions: DNA topological change; DNA repair; regulation of DNA-templated transcription; DNA damage response; chromosome organization
Purification: affinity chromatography technology; cosedimentation through density gradient
Reference: PMID 16260778

Subunits (10):
- KAT2A (lysine acetyltransferase 2A): Histone acetyltransferase KAT2A
- TADA3 (transcriptional adaptor 3): Transcriptional adapter 3
- TAF10 (TATA-box binding protein associated factor 10): Transcription initiation factor TFIID subunit 10
- SUPT3H (SPT3 homolog, SAGA and STAGA complex component): Transcription initiation protein SPT3 homolog
- BRCA1 (BRCA1 DNA repair associated): Breast cancer type 1 susceptibility protein
- MSH2 (mutS homolog 2): DNA mismatch repair protein Msh2
- TAF5L (TATA-box binding protein associated factor 5 like): TAF5-like RNA polymerase II p300/CBP-associated factor-associated factor 65 kDa subunit 5L
- TRRAP (transformation/transcription domain associated protein): Transformation/transcription domain-associated protein
- MSH6 (mutS homolog 6): DNA mismatch repair protein Msh6
- TAF9 (TATA-box binding protein associated factor 9): Transcription initiation factor TFIID subunit 9
